MNXR133357: beta-lactamase

Reaction: Substituted beta-amino acid = sulbactam + H2O
Not balanced or not checked.
EC numbers: 3.5.2.6 (beta-lactamase)

The same reaction in each source database:
- SABIO-RK 7300: H2O + Sulbactam = Substituted beta-amino acid
